Arabidopsis thaliana: enzymatic reactions outside pathways, EC 1.8

Source: AraCyc

Reactions:
- H2O + oxygen + S-prenyl-L-cysteine => 3-methyl-2-butenal + hydrogen peroxide + L-cysteine (EC 1.8.3.5; 1.8.3.5-RXN)
   enzyme: prenylcysteine oxidase, encoded by AT2G22650.1, FCLY (AT5G63910.1); evidence: computational
- 2 reduced ferredoxin [iron-sulfur] cluster + an oxidized thioredoxin + 2 H+ => 2 oxidized ferredoxin [iron-sulfur] cluster + a reduced thioredoxin (EC 1.8.7.2; RXN-9944)
   enzyme: ferredoxin-thioredoxin reductase, encoded by AT5G08410.2; evidence: computational
   enzyme: ferredoxin:thioredoxin reductase, encoded by AT2G04700.1, AT5G23440.1; evidence: computational
- a [lipoyl-carrier protein] N6-[(R)-dihydrolipoyl]-L-lysine + NAD+ => a [lipoyl-carrier protein]-N6-lipoyl-L-lysine + NADH + H+ (EC 1.8.1.4; 1.8.1.4-RXN; location: cytosol, cytosol)
   enzyme: dihydrolipoyl dehydrogenase, encoded by LPD2 (AT3G17240.1); evidence: computational, experimental, PMID 1560008
   enzyme: dihydrolipoyl dehydrogenase, encoded by AT4G16155.1, AT1G48030.1, LPD1 (AT3G16950.2), LPD2 (AT3G17240.1); evidence: computational
- a [peroxiredoxin]-(S-hydroxy-S-oxocysteine) + ATP + a protein dithiol <=> a [peroxiredoxin]-(S-hydroxycysteine) + ADP + phosphate + a protein disulfide + H+ (EC 1.8.98.2; 1.8.98.2-RXN)
   enzyme: sulfiredoxin, encoded by AT1G31170.4; evidence: computational
- adenosine 3',5'-bisphosphate + sulfite + an oxidized thioredoxin + 2 H+ <=> 3'-phosphoadenylyl-sulfate + a reduced thioredoxin (EC 1.8.4.8; 1.8.4.8-RXN)
   enzyme: phosphoadenylyl-sulfate reductase (thioredoxin), encoded by APR2 (AT1G62180.1); evidence: experimental, PMID 8917599
- oxygen + 2 R'C(R)SH => R'C(R)S-S(R)CR' + hydrogen peroxide (EC 1.8.3.2; THIOL-OXIDASE-RXN)
   enzyme: thiol oxidase, encoded by AT1G15020.2, AT1G49880.1, AT1G72280.1, AT3G23910.1, AT2G01270.1, AT2G38960.3; evidence: computational
- sulfite + AMP + an oxidized electron acceptor + 2 H+ <=> a reduced electron acceptor + adenosine 5'-phosphosulfate (EC 1.8.99.2; ADENYLYLSULFATE-REDUCTASE-RXN)
   enzyme: adenylyl-sulfate reductase, encoded by APR3 (AT4G21990.1), APR2 (AT1G62180.1); evidence: experimental, PMID 9653199
   enzyme: adenylyl-sulfate reductase, encoded by APR1 (AT4G04610.1); evidence: experimental, PMID 10712537, 9653199
